L-cysteine degradation III

Organism: Homo sapiens
Source: HumanCyc 17.1

Reaction steps:
1. 2-oxoglutarate + L-cysteine <=> 3-mercaptopyruvate + L-glutamate (EC 2.6.1.3; CYSTEINE-AMINOTRANSFERASE-RXN)
   enzyme: cysteine aminotransferase, encoded by GOT1; located in cytosol
2. 3-mercaptopyruvate + hydrogen cyanide => thiocyanate + H+ + pyruvate (EC 2.8.1.2; MERCAPYSTRANS-RXN)
   enzyme: 3-mercaptopyruvate sulfurtransferase, encoded by MPST; located in mitochondrial matrix

Genes (3): GOT1, MPST, CISD1

Identifier: PWY-5329
Pathway class: Hydrogen Sulfide Biosynthesis; L-cysteine Degradation
Evidence: computational, experimental
References: PMID 3309559

Summary:
There are several degradation pathways for cysteine in mammals. The major route of cysteine degradation is most likely the oxidation of cysteine to 3-sulfino-L-alanine (see L-cysteine degradation I). However, cysteine can also be metabolized to pyruvate by 3-sulfinoalanine-independent pathways. These involve the cysteine desulfhydrase activity of cystathionine γ-lyase (see L-cysteine degradation II), or an initial direct transamination by ENZRXN-13116 to form 2-oxo-3-sulfanylpropanoate (this pathway) [PMID 3309559]. Several enzymes catalyzing cysteine transamination have been isolated from mammalian tissues, but the relative or absolute importance of the various activities in vivo has not been established. While much of the activity in liver and kidney homogenates is attributable to mitochondrial ENZRXN-9021, the contribution of this enzyme in vivo is unclear, since the Km for cysteine is 22 mM [PMID 7113743], a value about 100-fold greater than its physiological concentration. 2-oxo-3-sulfanylpropanoate, the product of cysteine transamination, is efficiently converted to pyruvate and a reduced sulfur species by fl-mercaptopyruvate sulfurtransferase. The sulfur product formed depends on the composition of the medium, but it is probable that any reduced sulfur species formed in vivo is ultimately converted to sulfate [PMID 3309559].
